Defense response to bacterium enabled by asap1a and asap1b Drer
GO-CAM causal activity model. Organism: Danio rerio.

Activities:
1. activity of asap1a [PMID 33194781]
   is causally upstream of or within defense response to bacterium [PMID 33194781]
2. activity of asap1a [PMID 33194781]
   is causally upstream of or within positive regulation of macrophage migration [PMID 33194781]
3. activity of asap1b [PMID 33194781]
   is causally upstream of or within defense response to bacterium [PMID 33194781]
4. activity of asap1b [PMID 33194781]
   is causally upstream of or within positive regulation of macrophage migration [PMID 33194781]

Gene products: asap1a, asap1b